Pathway figure: IFITM3 promotes bone metastasis of prostate cancer cells by mediating activation of the TGFB signaling pathway
Paper: IFITM3 promotes bone metastasis of prostate cancer cells by mediating activation of the TGF-β signaling pathway. Xi Liu, et al. Cell Death Dis. 2019 Jul;10(7):517. PMC6609682, Fig. 7
Candidate Homo sapiens genes, from OCR of the figure and alias matching: SMAD2, SMAD3, IFITM3, SMAD4

Caption: Overexpression of IFITM3 combined with Smad4 promoted Smad2/3 phosphorylation, thereby affecting transcriptional regulation to induce PTHrP-driven bone metastasis. In addition, the TGF-β-Smads pathway had crosstalk with MAPK pathway, thus promoting malignant proliferation of tumor cells by activating the p38-MAPK and ERK pathways, and simultaneously regulating gene transcription level and EMT to facilitate tumor cell metastasis
